# Targets of SET3

Organism: Saccharomyces cerevisiae S288C
Source: Saccharomyces Genome Database

Repressed targets (1):
- NDC80 (YIL144W), kinetochore-associated Ndc80 complex subunit NDC80: functional complementation, meiotic prophase I

Regulator gene: YKR029C, histone-binding protein SET3
